Organism: Bos taurus
Type: enzyme
General function: Involved in glutathione transferase activity

## Associated metabolites
Glutathione

Protein: Glutathione S-transferase (gene GSTA3, UniProt Q1JQ90, BMDBP01265)